Reaction: 1,2-Diacyl-sn-glycerol(18:1(9Z)/16:2(9Z,12Z)) (MNXM1091542) + Digalactosyl-diacylglycerol(20:5(5Z,8Z,11Z,14Z,17Z)/16:0) (MNXM1092844) = 1,2-Diacyl-3-O-galactosyl-sn-glycerol(18:1(9Z)/16:2(9Z,12Z)) (MNXM1093374) + 1,2-Diacyl-3-O-galactosyl-sn-glycerol(20:5(5Z,8Z,11Z,14Z,17Z)/16:0) (MNXM1093377)
Not balanced or not checked.

The same reaction in each source database:
- BiGG: Digalactosyl-diacylglycerol(20:5(5Z,8Z,11Z,14Z,17Z)/16:0) + 1,2-Diacyl-sn-glycerol(18:1(9Z)/16:2(9Z,12Z)) = 1,2-Diacyl-3-O-galactosyl-sn-glycerol(20:5(5Z,8Z,11Z,14Z,17Z)/16:0) + 1,2-Diacyl-3-O-galactosyl-sn-glycerol(18:1(9Z)/16:2(9Z,12Z))

Names: Galactolipid galactosyltransferase(20:5(5Z,8Z,11Z,14Z,17Z)/16:0)

Source identifiers: BiGG GGGT_EPA_PALM_11_h
MetaNetX MNXR157626
